Organism: Homo sapiens
Source: CORUM
Cell line: K562 erythroleukemia cells
Purification: affinity chromatography technology; anti bait coimmunoprecipitation; chromatography technology
Reference: PMID 12724404

Subunits (9):
- SUDS3 (SIN3A corepressor complex component SDS3): Sin3 histone deacetylase corepressor complex component SDS3
- HDAC1 (histone deacetylase 1): Histone deacetylase 1
- SIN3A (SIN3 transcription regulator family member A): Paired amphipathic helix protein Sin3a
- SAP130 (Sin3A associated protein 130): Histone deacetylase complex subunit SAP130
- ARID4B (AT-rich interaction domain 4B): AT-rich interactive domain-containing protein 4B
- HDAC2 (histone deacetylase 2): Histone deacetylase 2
- RBBP7 (RB binding protein 7, chromatin remodeling factor): Histone-binding protein RBBP7
- SAP30 (Sin3A associated protein 30): Histone deacetylase complex subunit SAP30
- RBBP4 (RB binding protein 4, chromatin remodeling factor): Histone-binding protein RBBP4

Complex: mSin3A corepressor complex
Three new mSin3A-associated proteins (SAP): SAP180, SAP130, and SAP45 have been identified during the purification of the complex in K562 erythroleukemia cells. Each new SAP is able to repress transcription when tethered to DNA. SAP45 has been newly identified as a member of the SAP complex. Two other subunits of the complex were found in the analysis, which have not been further characterized: SAP38, SAP28.
Synonyms: mSin3A complex; SAP complex (Sin3-associated protein complex)
Functions: histone deacetylase activity; nucleus; DNA topological change; protein deacetylation; negative regulation of DNA-templated transcription; chromosome organization
